One lipid class (a kind of Globoside Forssman), from SwissLipids.
SMILES: [C@@H]1([C@H](O[C@@H](O[C@@H]2[C@H]([C@H](O[C@H]3[C@H](O[C@@H](O[C@@H]4[C@H](O[C@@H](OC[C@@H]([C@@H](/C=C/CCCCCCCCCCCCC)O)NC(=O)*)[C@@H]([C@H]4O)O)CO)[C@@H]([C@H]3O)O)CO)O[C@@H]([C@@H]2O)CO)O)[C@@H]([C@H]1O[C@H]5[C@@H]([C@H]([C@@H](O)[C@H](O5)CO)O)NC(C)=O)NC(C)=O)CO)O

Name of this entry: Globoside Forssman (d18:1(4E)).